Regulon: Cobalamin regulon
Species: Phenylobacterium zucineum HLK1
Database: RegPrecise 3
Biological process: Cobalamin biosynthesis
Effector: Adenosylcobalamin
Regulator family: RF00174
Regulog: Cobalamin - Caulobacterales
Regulator type: RNA regulatory element
Size: 3 genes in 1 operons
Method: comparative genomics reconstruction; positions are relative to the first gene's start codon

Regulated operons:
Operon btuB-PHZ_c1917-btuF
  Element: CGGCGCACTTACCGG... at -290 (score 108.9)
  btuB (PHZ_c1918): Outer membrane vitamin B12 receptor BtuB
  PHZ_c1917: hypothetical protein
  btuF (PHZ_c1916): Vitamin B12 ABC transporter, B12-binding component BtuF
